EC 1.13.11.63: beta-carotene 15,15'-dioxygenase (BRENDA) (part 3 of 3)

Protein in Oryctolagus cuniculus: studied in [Lakshamanan 1972, Lakshman 1989, Ershov Yu 1994, Lietz 2010]; G1SEP0 [Lietz 2012]
Natural substrates and products in Oryctolagus cuniculus: beta-carotene + O2 -> 2 retinal [Lietz 2010]; beta-carotene + O2 -> 2 all-trans-retinal [Lietz 2012]
Substrates and products in Oryctolagus cuniculus: beta-apo-10'-carotenol + O2 <=> ? [Lakshamanan 1972]; 3',4'-dehydro-18'-oxo-gamma-carotene + O2 -> ? [Lietz 2012]; 9-13-dicis-beta-carotene + O2 -> ? [Lietz 2012]; alpha-carotene + O2 -> 2 all-trans-retinal [Lietz 2012]; beta-apo-10'-carotenal + O2 -> ? [Lietz 2012]; beta-apo-4'-carotenal + O2 -> ? [Lietz 2012]; beta-apo-8'-carotenal + O2 -> ? [Lietz 2012]; beta-carotene + O2 -> 2 all-trans-retinal (BCMO1 cleaves at the central 15,15' position of the polyene chain producing two molecules of retinal) [Lietz 2012]; beta-cryptoxanthin + O2 -> ? [Lietz 2012]; substrate specificity for BCMO1, overview. BCMO1 requires at least one unsubstituted beta-ionone ring for the cleavage of carotenoid substrates, but also the presence and position of methyl groups on the polyene chain are important. Therefore, activity is limited mainly to alpha- and beta-carotene, beta-apo-carotenals and beta-cryptoxanthin. Specificity of BCMO1 towards substrates decreases in the order: beta-carotene, beta-cryptoxanthin, beta-apo-8'-carotenal, beta-apo-4'-carotenal, alpha-carotene, gamma-carotene [Lietz 2012]
Metals and ions in Oryctolagus cuniculus: Fe2+ (required) [Lietz 2010]; Fe2+ (the enzyme requires Fe2+ as an essential cofactor that binds to four conserved histidine residues in the active centre) [Lietz 2012]
Inhibitors (-) in Oryctolagus cuniculus: 1,10-phenanthroline [Lakshamanan 1972]; 15,15'-Dehydro-beta-apo-10'-carotenol (inhibits reaction with beta-apo-10'-carotenol) [Lakshamanan 1972]; 2,2'-dipyridyl [Lakshamanan 1972, Lietz 2010]; iodoacetamide [Lakshamanan 1972, Lietz 2010]; NEM [Lakshamanan 1972]; PCMB (reversed by glutathione) [Lakshamanan 1972]; astaxanthin (competitive) [Ershov Yu 1994]; lutein (competitive) [Ershov Yu 1994]; lycopene (competitive) [Ershov Yu 1994]; 4-chloromercuribenzoate [Lietz 2010]; 4-hydroxymercuribenzoate [Lietz 2010]; 8-hydroxyquinoline [Lietz 2010]; no inhibition by cyanide [Lietz 2010]; N-ethylmaleimide [Lietz 2010]; o-Iodosobenzoate [Lietz 2010]; o-phenanthroline [Lietz 2010]
KM in Oryctolagus cuniculus: 0.067 mM for beta-apo-10'-carotenol + O2 [Lakshamanan 1972]
Specific activity in Oryctolagus cuniculus: 0.000035 µmol/min/mg [Lakshamanan 1972]
Localisation in Oryctolagus cuniculus: cytosol [Lakshman 1989]
Source tissue in Oryctolagus cuniculus: intestine (mucosa) [Lakshamanan 1972, Lakshman 1989, Lietz 2010]; intestine (pylorus to the lower ileum) [Lakshamanan 1972]; adipose tissue [Lietz 2010]; brain [Lietz 2010]; kidney [Lietz 2010]; liver [Lietz 2010]; lung [Lietz 2010]; stomach [Lietz 2010]; testis [Lietz 2010]; intestinal mucosa [Lietz 2012]
pH optimum in Oryctolagus cuniculus: 7.8 (reaction with beta-apo-10'-carotenol) [Lakshamanan 1972]; 7.8 [Lietz 2010]
pH range in Oryctolagus cuniculus: 7-9 (pH 7.0: about 50% of maximal activity, pH 9.0: about 35% of maximal activity, reaction with beta-apo-10'-carotenol) [Lakshamanan 1972]
Temperature optimum in Oryctolagus cuniculus: 37 °C [Lietz 2010]
Stability in Oryctolagus cuniculus: carotenoids stabilize the enzyme during the isolation from small intestinal mucosa [Ershov Yu 1994]
Names used in Oryctolagus cuniculus: Bcmo1 [Lietz 2010, Lietz 2012]; beta,beta-carotene 15,15'-monooxygenase 1 [Lietz 2010]; beta,beta-carotene 15,15'-monooxygenase-1 [Lietz 2010]; beta,beta-carotene 15,15-monooxygenase 1 [Lietz 2012]

Protein in Sus scrofa: studied in [Devery 1994, Nagao 2000, Lietz 2010]
Natural substrates and products in Sus scrofa: beta-carotene + O2 -> retinal (the enzyme is responsible for providing vertebrates with vitamin A by catalyzing oxidative cleavage of beta-carotene at its central double bond to two molecules of retinal in intestinal cells) [Nagao 2000]; beta-carotene + O2 -> 2 retinal [Lietz 2010]
Metals and ions in Sus scrofa: Fe2+ (required) [Lietz 2010]
Activators (+) in Sus scrofa: 2-mercaptoethanol [Lietz 2010]; GSH [Lietz 2010]
Inhibitors (-) in Sus scrofa: 1,1'-biphenyl [Nagao 2000]; 1,10-phenanthroline [Nagao 2000]; 2,6-di-tert-butyl-4-methylphenol (0.001 mM, strong mixed-type inhibition) [Nagao 2000]; 3,5-di-tert-butyltoluene [Nagao 2000]; butylated hydroxyanisole (moderate inhibition) [Nagao 2000]; curcumin (moderate inhibition) [Nagao 2000]; luteolin (remarkable noncompetitive inhibition) [Nagao 2000]; catechol structure of the ring B and a planar flavone structure are essential for inhibition [Nagao 2000]; n-propyl gallate (moderate inhibition) [Nagao 2000]; nordihydroguaiaretic acid (moderate inhibition) [Nagao 2000]; phenanthrene [Nagao 2000]; phloretin (remarkable noncompetitive inhibition) [Nagao 2000]; quercetin (remarkable noncompetitive inhibition) [Nagao 2000]; Rhamnetin (remarkable noncompetitive inhibition) [Nagao 2000]; 2,2'-dipyridyl (slight inhibition) [Lietz 2010]; 4-chloromercuribenzoate [Lietz 2010]; no inhibition by EDTA [Lietz 2010]; o-phenanthroline [Lietz 2010]
Ki in Sus scrofa: 0.00079 mM for 2,6-di-tert-butyl-4-methylphenol [Nagao 2000]; 0.0058 mM for Rhamnetin [Nagao 2000]; 0.0099 mM for phloretin [Nagao 2000]; 0.0133 mM for luteolin [Nagao 2000]; 0.0169 mM for curcumin [Nagao 2000]; 0.0474 mM for butylated hydroxyanisole [Nagao 2000]; 0.1187 mM for 3,5-di-tert-butyltoluene [Nagao 2000]
KM in Sus scrofa: 0.0013-0.0056 mM for beta-carotene (pH 7.8-8.2, 37°C) [Lietz 2010]
Source tissue in Sus scrofa: intestine [Devery 1994, Nagao 2000]; colon [Lietz 2010]; epithelial cell (of several tissues including stomach, intestine, colon, prostate glands, and endometrium) [Lietz 2010]; intestine (mucosa) [Lietz 2010]; kidney (high level, in distal and proximal tubular structures) [Lietz 2010]; liver (high level) [Lietz 2010]; BCMO1 expression in the exocrine portion of the pancreas, epidermis of the skin, and ciliary body pigment epithelia and RPE of the eye [Lietz 2010]; ovary [Lietz 2010]; prostate gland [Lietz 2010]; skeletal muscle [Lietz 2010]; skin (epidermis) [Lietz 2010]; stomach [Lietz 2010]; testis (Leydig and Sertoli cells) [Lietz 2010]; uterine endometrium [Lietz 2010]
Subunits in Sus scrofa: x * 100000-20000 [Lietz 2010]
pH optimum in Sus scrofa: 7.8-8.2 [Lietz 2010]
Temperature optimum in Sus scrofa: 37 °C [Lietz 2010]
Names used in Sus scrofa: Bcmo1 [Lietz 2010]; beta,beta-carotene 15,15'-monooxygenase 1 [Lietz 2010]; beta,beta-carotene 15,15'-monooxygenase-1 [Lietz 2010]

Protein in uncultured marine bacterium: blh (Q4PNI0) [Kim 2010b, Kim 2009b]
Substrates and products in uncultured marine bacterium: beta-carotene + O2 -> 2 all-trans-retinal [Kim 2010b]; alpha-carotene + O2 -> ? [Kim 2009b]; beta-apo-4'-carotenal + O2 -> ? [Kim 2009b]; beta-carotene + O2 -> 2 all-trans-retinal (product: the oxygen atom of retinal originates from molecular oxygen) [Kim 2009b]; beta-cryptoxanthin + O2 -> retinal + (3R)-3-hydroxyretinal [Kim 2009b]; gamma-carotene + O2 -> ? [Kim 2009b]; no substrate: beta-apo-8'-carotenal, beta-apo-12'-carotenal, lutein, zeaxanthin, or lycopene, suggesting that the presence of one unsubstituted-ionone ring in a substrate with a molecular weight greater than C35 seems to be essential for enzyme activity [Kim 2009b]
Metals and ions in uncultured marine bacterium: Fe2+ (addition of 10 microM Fe2+ after the removal of all metal ions induces a 54% recovery of the active form of the enzyme. Optimal concentration is 10 microM, regardless of phenanthroline treatment) [Kim 2009b]
Inhibitors (-) in uncultured marine bacterium: Phenanthroline (2% residual activity) [Kim 2009b]
KM in uncultured marine bacterium: 0.029 mM for beta-cryptoxanthin (pH 8.0, 40°C) [Kim 2009b]; 0.037 mM for beta-carotene (pH 8.0, 40°C) [Kim 2009b]; 0.147 mM for beta-apo-4'-carotenal (pH 8.0, 40°C) [Kim 2009b]; 0.169 mM for alpha-carotene (pH 8.0, 40°C) [Kim 2009b]; 0.382 mM for gamma-carotene (pH 8.0, 40°C) [Kim 2009b]
kcat in uncultured marine bacterium: 0.0003 s-1 for gamma-carotene (pH 8.0, 40°C) [Kim 2009b]; 0.001 s-1 for alpha-carotene (pH 8.0, 40°C) [Kim 2009b]; 0.01 s-1 for beta-apo-4'-carotenal (pH 8.0, 40°C) [Kim 2009b]; 0.013 s-1 for beta-cryptoxanthin (pH 8.0, 40°C) [Kim 2009b]; 0.037 s-1 for beta-carotene (pH 8.0, 40°C) [Kim 2009b]
kcat/KM in uncultured marine bacterium: 0.01 mM-1 s-1 for gamma-carotene (pH 8.0, 40°C) [Kim 2009b]; 0.06 mM-1 s-1 for alpha-carotene (pH 8.0, 40°C) [Kim 2009b]; 0.07 mM-1 s-1 for beta-apo-4'-carotenal (pH 8.0, 40°C) [Kim 2009b]; 0.47 mM-1 s-1 for beta-cryptoxanthin (pH 8.0, 40°C) [Kim 2009b]; 1.62 mM-1 s-1 for beta-carotene (pH 8.0, 40°C) [Kim 2009b]
Subunits in uncultured marine bacterium: dimer (2 * 32000, SDS-PAGE) [Kim 2009b]
Molecular weight in uncultured marine bacterium: 32000 Da (2 * 32000, SDS-PAGE) [Kim 2009b]; 64000 Da (gel fitlration) [Kim 2009b]
pH optimum in uncultured marine bacterium: 8 [Kim 2009b]
Temperature optimum in uncultured marine bacterium: 40 °C [Kim 2009b]
Temperature range in uncultured marine bacterium: 25 °C (15% of maximum activity) [Kim 2009b]; 50 °C (66% of maximum activity) [Kim 2009b]
Thermal stability in uncultured marine bacterium: 35 °C (half-life 17.6 min) [Kim 2009b]; 40 °C (half-life 15 min) [Kim 2009b]; 45 °C (half-life 12.5 min) [Kim 2009b]
Cloning in uncultured marine bacterium: expression in Escherichia coli [Kim 2010b, Kim 2009b]
Purification in uncultured marine bacterium: native and recombinant protein [Kim 2009b]
Application in uncultured marine bacterium: synthesis (production of all-trans-retinal by recombinant enzyme. Toluene is an optimal solvent for the dissolution of beta-carotene, and the optimal solution for the conversion reaction contains 2.4% (w/v) Tween 20, 0.15 U enzyme/ml, and 350 mg beta-carotene/l. Under these conditions, the enzyme produces 181 mg retinal/l after 20 h) [Kim 2010b]
Names used in uncultured marine bacterium: BLH [Kim 2010b]

Protein in Cavia porcellus: studied in [Devery 1994, Lietz 2010]; Bco1 (H0VRY9) [Lietz 2012]
Reaction and mechanism in Cavia porcellus: beta-carotene + O2 = 2 all-trans retinal (mechanism) [Devery 1994]
Natural substrates and products in Cavia porcellus: beta-carotene + O2 -> 2 retinal [Lietz 2010]; beta-carotene + O2 -> 2 all-trans-retinal [Lietz 2012]
Substrates and products in Cavia porcellus: beta-carotene + O2 -> retinal [Devery 1994]; beta-carotene + O2 -> 2 all-trans-retinal (BCMO1 cleaves at the central 15,15' position of the polyene chain producing two molecules of retinal) [Lietz 2012]; substrate specificity for BCMO1, overview. BCMO1 requires at least one unsubstituted beta-ionone ring for the cleavage of carotenoid substrates, but also the presence and position of methyl groups on the polyene chain are important. Therefore, activity is limited mainly to alpha- and beta-carotene, beta-apo-carotenals and beta-cryptoxanthin. Specificity of BCMO1 towards substrates decreases in the order: beta-carotene, beta-cryptoxanthin, beta-apo-8'-carotenal, beta-apo-4'-carotenal, alpha-carotene, gamma-carotene [Lietz 2012]
Metals and ions in Cavia porcellus: Fe2+ (required) [Lietz 2010]; Fe2+ (the enzyme requires Fe2+ as an essential cofactor that binds to four conserved histidine residues in the active centre) [Lietz 2012]
Activators (+) in Cavia porcellus: Sodium glycocholate (optimum concentration is 6 mM) [Devery 1994]
Localisation in Cavia porcellus: soluble [Devery 1994]
Source tissue in Cavia porcellus: intestine [Devery 1994]; adipose tissue [Lietz 2010]; brain [Lietz 2010]; intestine (mucosa) [Lietz 2010]; kidney [Lietz 2010]; liver [Lietz 2010]; lung [Lietz 2010]; stomach [Lietz 2010]; testis [Lietz 2010]; intestinal mucosa [Lietz 2012]
Stability in Cavia porcellus: loss of activity during concentration by ultrafiltration or (NH4)2SO4 precipitation as well as during dialysis [Devery 1994]
Purification in Cavia porcellus: partial [Devery 1994]
Names used in Cavia porcellus: Bcmo1 [Lietz 2010, Lietz 2012]; beta,beta-carotene 15,15'-monooxygenase 1 [Lietz 2010]; beta,beta-carotene 15,15'-monooxygenase-1 [Lietz 2010]; beta,beta-carotene 15,15-monooxygenase 1 [Lietz 2012]

Protein in Galleria mellonella: studied in [Oberhauser 2008]
Substrates and products in Galleria mellonella: alpha-carotene + ? -> 11-cis-retinal + all-trans-retinal + all-trans-alpha-retinal (product: 32.7% 11-cis-retinal + 17.3% all-trans-retinal + 50.0% all-trans-alpha-retinal) [Oberhauser 2008]; beta-carotene + ? -> 11-cis-retinal + all-trans-retinal (product: 41.2% 11-cis-retinal + 58.8% all-trans-retinal) [Oberhauser 2008]; cryptoxanthin + O2 -> 11-cis-retinal + all-trans-retinal + 11-cis-3-hydroxy-retinal + all-trans-3-hydroxy-retinal (product: 4.2% 11-cis-retinal + 45.8% all-trans-retinal + 35.1% 11-cis-3-hydroxy-retinal + 14.9% all-trans-3-hydroxy-retinal) [Oberhauser 2008]; lutein + O2 -> 11-cis-3-hydroxy-retinal + all-trans-3-hydroxy-retinal + all-trans-3-hydroxy-alpha-retinal (product: 39.9% 11-cis-3-hydroxy-retinal + 10.1% all-trans-3-hydroxy-retinal + 47.7% all-trans-3-hydroxy-alpha-retinal) [Oberhauser 2008]; zeaxanthin + O2 -> (3R)-11-cis-3-hydroxyretinal + (3R)-all-trans-3-hydroxyretinal (product: 41.5% 11-cis-3-hydroxy-retinal + 58.5% all-trans-3-hydroxy-retinal) [Oberhauser 2008]
KM in Galleria mellonella: 0.0104 mM for beta-carotene [Oberhauser 2008]; 0.02213 mM for alpha-carotene [Oberhauser 2008]
kcat in Galleria mellonella: 0.00817 s-1 for alpha-carotene [Oberhauser 2008]; 0.00867 s-1 for beta-carotene [Oberhauser 2008]
Source tissue in Galleria mellonella: head [Oberhauser 2008]; pupa [Oberhauser 2008]
Molecular weight in Galleria mellonella: 57800 Da (theoretical) [Oberhauser 2008]; 64000 Da (determined by SDS-PAGE and Western Blot analysis) [Oberhauser 2008]
pH optimum in Galleria mellonella: 7.6 (activity assay) [Oberhauser 2008]
Temperature optimum in Galleria mellonella: 28 °C (activity assay) [Oberhauser 2008]
Cloning in Galleria mellonella: into the vectors pCRII TOPO and pBAD-TOPO for expression in Escherichia coli XL1-blue cells [Oberhauser 2008]
Purification in Galleria mellonella: by affinity chromatography [Oberhauser 2008]
Names used in Galleria mellonella: carotenoid oxygenase [Oberhauser 2008]; NinaB [Oberhauser 2008]

Protein in Drosophila melanogaster: ninaB (Q9VFS2) [Oberhauser 2008, Perez 2017]; studied in [Voolstra 2010, Lietz 2012]
Natural substrates and products in Drosophila melanogaster: beta-carotene + O2 -> 2 all-trans-retinal [Lietz 2012, Perez 2017]
Substrates and products in Drosophila melanogaster: beta-carotene + O2 -> 11-cis-retinal + 13-cis-retinal + all-trans-retinal [Oberhauser 2008]; zeaxanthin + O2 -> (3R)-11-cis-3-hydroxyretinal + (3R)-all-trans-3-hydroxyretinal [Voolstra 2010]; beta-carotene + O2 -> 2 all-trans-retinal (BCMO1 cleaves at the central 15,15' position of the polyene chain producing two molecules of retinal) [Lietz 2012]; substrate specificity for BCMO1, overview [Lietz 2012]
Metals and ions in Drosophila melanogaster: Fe2+ (the enzyme requires Fe2+ as an essential cofactor that binds to four conserved histidine residues in the active centre) [Lietz 2012]
Expression in Drosophila melanogaster: up-regulated (the enzyme expression is induced by Zn2+) [Perez 2017]
Source tissue in Drosophila melanogaster: eye (expression is eye-dependent) [Voolstra 2010]
Cloning in Drosophila melanogaster: for expression in Escherichia coli cells, genetically engineered to produce beta-carotene [Oberhauser 2008]; expressed in Synechococcus sp. PCC 7002 [Perez 2017]
Purification in Drosophila melanogaster: Ni-NTA agarose resin column chromatography [Perez 2017]
Names used in Drosophila melanogaster: carotenoid oxygenase [Oberhauser 2008]; NinaB [Oberhauser 2008, Voolstra 2010, Lietz 2012, Perez 2017]; beta,beta-carotene 15,15-monooxygenase 1 [Lietz 2012]; beta-carotene 15,15'-dioxygenase [Perez 2017]

Protein in Bos taurus: cattle [Yang 1993]; cattle with pigmented or non-pigmented, i.e. yellow or white, fat [Morales 2007]
Natural substrates and products in Bos taurus: beta-carotene + O2 -> all-trans-retinal (beta-carotene is stored in the fat) [Morales 2007]
Substrates and products in Bos taurus: beta-carotene + O2 -> all-trans-retinal [Morales 2007]
Activators (+) in Bos taurus: maximal reaction by addition of an appropriate combination of detergent and bile salt, SDS, and egg lecithin [Yang 1993]
Inhibitors (-) in Bos taurus: Sodium glycocholate [Yang 1993]
Source tissue in Bos taurus: intestine (mucosa) [Yang 1993]; duodenum (in epithelial cells of the mucosa, quantitative RT-PCR expression analysis, and in situ hybridization) [Morales 2007]; epithelium [Morales 2007]; liver (diffuse distribution in the lobules, quantitative RT-PCR expression analysis and in situ hybridization) [Morales 2007]; enzyme activity is similar in the duodenum, but pigmented animals have higher enzyme activity in the liver, eevnthough not high enough to prevent the storage of beta-carotene in adipose tissues [Morales 2007]
pH optimum in Bos taurus: 7.7 (assay at) [Morales 2007]
Temperature optimum in Bos taurus: 37 °C (assay at) [Morales 2007]
Cloning in Bos taurus: tissue-specific quantitative RT-PCR expression analysis [Morales 2007]
Names used in Bos taurus: beta,beta-carotene-15,15'-oxygenase [Morales 2007]; betaCO [Morales 2007]

Protein in Ovis aries: studied in [Yang 1993]; bco2 (C1L3B1), bcmo1 (C7C6F6) (bco2 (C1L3B1): gene bco2; gene BCO2; bcmo1 (C7C6F6): gene bmco1; gene Bcmo1) [Vage 2010]
Activators (+) in Ovis aries: maximal reaction by addition of an appropriate combination of detergent and bile salt, SDS, and egg lecithin [Yang 1993]
Source tissue in Ovis aries: intestine (mucosa) [Yang 1993]; adipose tissue [Vage 2010]
Cloning in Ovis aries: gene bcmo1, DNA and amino acid sequence determination and analysis [Vage 2010]; gene bco2, DNA and amino acid sequence determination and analysis of wild-type and mutant enzymes, genotyping, overview [Vage 2010]
Application in Ovis aries: diagnostics (genotyping AI rams for c.196C-T can be used in selection against the yellow fat trait) [Vage 2010]
Names used in Ovis aries: Bcmo1 [Vage 2010]; BCO2 [Vage 2010]; beta-carotene 15,15'-monooxygenase 1 [Vage 2010]; beta-carotene oxygenase 2 [Vage 2010]

Protein in Danio rerio: Q90WH4 [Lampert 2003]; studied in [Lietz 2012]
Natural substrates and products in Danio rerio: beta-carotene + O2 -> retinal (the enzyme is essential for pattern formation and differentation during zebrafish embryogenesis) [Lampert 2003]; beta-carotene + O2 -> 2 all-trans-retinal [Lietz 2012]
Substrates and products in Danio rerio: beta-carotene + O2 -> retinal [Lampert 2003]; beta-carotene + O2 -> 2 all-trans-retinal (BCMO1 cleaves at the central 15,15' position of the polyene chain producing two molecules of retinal) [Lietz 2012]; substrate specificity for BCMO1, overview [Lietz 2012]
Metals and ions in Danio rerio: Fe2+ (the enzyme requires Fe2+ as an essential cofactor that binds to four conserved histidine residues in the active centre) [Lietz 2012]
Names used in Danio rerio: Bcox [Lampert 2003, Lietz 2012]; beta,beta-carotene-15,15'-oxygenase [Lampert 2003]; beta,beta-carotene 15,15-monooxygenase 1 [Lietz 2012]

Protein in uncultured bacterium: gene brpA isolated from a human gut metagenomic library [Culligan 2014]
Subunits in uncultured bacterium: x * 30900, about, sequence calculation [Culligan 2014]; primary and secondary enzyme structure analysis, no signal peptide sequence, conserved domains or sequence motifs are detected for BrpA, overview [Culligan 2014]
pI in uncultured bacterium: 9.42 (sequence calculation) [Culligan 2014]
Cloning in uncultured bacterium: gene brpA, encoding a a membrane protein with homology to a brp/blh-family beta-carotene monooxygenase, DNA and amino acid sequence determination and analysis, sequence comparisons, genotyping, cloning and heterologous expression of gene brpA in Escherichia coli confers a significant salt tolerance phenotype. When cultured in the presence of exogenous beta-carotene, cell pellets adopt a red/orange pigmentation indicating the incorporation of carotenoids in the cell membrane [Culligan 2014]
Names used in uncultured bacterium: brp/blh-family beta-carotene monooxygenase [Culligan 2014]; brpA [Culligan 2014]

Protein in uncultured marine bacterium 66A03: blh (Q4PNI0) [Sun 2019]
Natural substrates and products in uncultured marine bacterium 66A03: beta-carotene + O2 -> 2 all-trans-retinal [Sun 2019]
Cloning in uncultured marine bacterium 66A03: expressed in a xylose-fermenting Saccharomyces cerevisiae strain S8 [Sun 2019]
Names used in uncultured marine bacterium 66A03: BCMO [Sun 2019]; beta-carotene 15,15'-dioxygenase [Sun 2019]; BLH [Sun 2019]

Protein in Mustela putorius furo: studied in [Lietz 2012]
Substrates and products in Mustela putorius furo: substrate specificity for BCMO1, overview [Lietz 2012]
Source tissue in Mustela putorius furo: intestinal mucosa [Lietz 2012]
Names used in Mustela putorius furo: Bcmo1 [Lietz 2012]; beta,beta-carotene 15,15-monooxygenase 1 [Lietz 2012]

Protein in Capra hircus: studied in [Yang 1993]
Activators (+) in Capra hircus: maximal reaction by addition of an appropriate combination of detergent and bile salt, SDS, and egg lecithin [Yang 1993]
Source tissue in Capra hircus: intestine (mucosa) [Yang 1993]

Protein in Ciona intestinalis: studied in [Takimoto 2007]
Source tissue in Ciona intestinalis: ocellus (predominantly expressed in ocellus photoreceptor cells of the larva) [Takimoto 2007]
Names used in Ciona intestinalis: Ci-BCO [Takimoto 2007]

Protein in Clarias batrachus / Domania subtryug: studied in [Lakshamanan 1972]
Source tissue in Clarias batrachus / Domania subtryug: intestine (mucosa) [Lakshamanan 1972]

Protein in Mus musculus C57/BL6 / 129 Sv: Bco1 (Q9JJS6) (gene Bcmo1) [Kowatz 2013]
Natural substrates and products in Mus musculus C57/BL6 / 129 Sv: beta-carotene + O2 -> 2 all-trans-retinal [Kowatz 2013]

Protein in Mus musculus C57BL/6J: Bco1 (Q9JJS6) [Smith 2016]
Natural substrates and products in Mus musculus C57BL/6J: beta-carotene + O2 -> 2 all-trans-retinal [Smith 2016]

Protein in Mus musculus C57BL/6: Bco1 (Q9JJS6) [Kim 2015]
Natural substrates and products in Mus musculus C57BL/6: beta-carotene + O2 -> 2 all-trans-retinal [Kim 2015]

Protein in Rattus norvegicus Wistar: Bco1 (G3V7N1) [Takitani 2016]
Natural substrates and products in Rattus norvegicus Wistar: beta-carotene + O2 -> 2 all-trans-retinal [Takitani 2016]

Protein in Rattus norvegicus SpragueDawley: Bco2 (A3KN98), Bco1 (Q91XT5) [Takahashi 2015]
Natural substrates and products in Rattus norvegicus SpragueDawley: beta-carotene + O2 -> 2 all-trans-retinal [Takahashi 2015]

Protein in no activity in Felis catus: intestine [Lakshamanan 1972]

Protein in no activity in Arabidopsis thaliana / no activity in Zea mays: studied in [Lietz 2012]

References:
[Lakshamanan 1972] Lakshamanan, M.R.; Chansang, H.; Olson, J.A. Purification and properties of carotene 15,15-dioxygenase of rabbit intestine (1972), J. Lipid Res., 13, 477-482.
[Lakshman 1989] Lakshman, M.R.; Mychkovsky, I.; Attlesey, M. Enzymatic conversion of all-trans-beta-carotene to retinal by a cytosolic enzyme from rabbit and rat intestinal mucosa (1989), Proc. Natl. Acad. Sci. USA, 86, 9124-9128.
[Devery 1994] Devery, J.; Milborrow, B.V. beta-Carotene-15,15'-dioxygenase (EC 1.13.11.21) isolation reaction mechanism and an improved assay procedure (1994), Br. J. Nutr., 72, 397-344.
[Nagao 2000] Nagao, A.; Maeda, M.; Lim, B.P.; Kobayashi, H.; Terao, J. Inhibition of beta-carotene-15,15'-dioxygenase activity by dietary flavonoids (2000), J. Nutr. Biochem., 11, 348-355.
[Ershov Yu 1994] Ershov Yu, V.; Bykhovsky, V.; Dmitrovskii, A.A. Stabilization and competitive inhibition of beta-carotene 15,15'-dioxygenase by carotenoids (1994), Biochem. Mol. Biol. Int., 34, 755-763.
[Yang 1993] Yang, A.; Tume, R.K. A comparison of beta-carotene-splitting activity isolated from intestinal mucosa of pasture-grazed sheep, goats and cattle (1993), Biochem. Mol. Biol. Int., 30, 209-217.
[Lampert 2003] Lampert, J.M.; Holzschuh, J.; Hessel, S.; Driever, W.; Vogt, K.; von Lintig, J. Provitamin A conversion to retinal via the beta,beta-carotene-15,15'-oxygenase (bcox) is essential for pattern formation and differentiation during zebrafish embryogenesis (2003), Development, 130, 2173-2186.
[Takimoto 2007] Takimoto, N.; Kusakabe, T.; Horie, T.; Miyamoto, Y.; Tsuda, M. Origin of the vertebrate visual cycle: III. Distinct distribution of RPE65 and beta-carotene 15,15-monooxygenase homologues in Ciona intestinalis (2007), Photochem. Photobiol., 82, 1468-1474.
[Morales 2007] Morales, A.; Gonzalez, A.; Varela-Echavarria, A.; Shimada, A.; Mora, O. Differences in expression and activity of beta,beta-carotene-15,15'-oxygenase in liver and duodenum of cattle with yellow or white fat (2007), J. Anim. Physiol. Anim. Nutr. (Berl.), 91, 341-346.
[Oberhauser 2008] Oberhauser, V.; Voolstra, O.; Bangert, A.; von Lintig, J.; Vogt, K. NinaB combines carotenoid oxygenase and retinoid isomerase activity in a single polypeptide (2008), Proc. Natl. Acad. Sci. USA, 105, 19000-19005.
[Voolstra 2010] Voolstra, O.; Oberhauser, V.; Sumser, E.; Meyer, N.E.; Maguire, M.E.; Huber, A.; von Lintig, J. NinaB is essential for Drosophila vision but induces retinal degeneration in opsin-deficient photoreceptors (2010), J. Biol. Chem., 285, 2130-2139.
[Lietz 2010] Lietz, G.; Lange, J.; Rimbach, G. Molecular and dietary regulation of beta,beta-carotene 15,15-monooxygenase 1 (BCMO1) (2010), Arch. Biochem. Biophys., 502, 8-16.
[Vage 2010] Vage, D.I.; Boman, I.A. A nonsense mutation in the beta-carotene oxygenase 2 (BCO2) gene is tightly associated with accumulation of carotenoids in adipose tissue in sheep (Ovis aries) (2010), BMC Genet., 11, 10.
[Kim 2010b] Kim, Y.S.; Park, C.S.; Oh, D.K. Retinal production from beta-carotene by beta-carotene 15,15-dioxygenase from an unculturable marine bacterium (2010), Biotechnol. Lett., 32, 957-961.
[Kim 2009b] Kim, Y.S.; Kim, N.H.; Yeom, S.J.; Kim, S.W.; Oh, D.K. In vitro characterization of a recombinant Blh protein from an uncultured marine bacterium as a beta-carotene 15,15-dioxygenase (2009), J. Biol. Chem., 284, 15781-15793.
[Kowatz 2013] Kowatz, T.; Babino, D.; Kiser, P.; Palczewski, K.; von Lintig, J. Characterization of human beta,beta-carotene-15,15'-monooxygenase (BCMO1) as a soluble monomeric enzyme (2013), Arch. Biochem. Biophys., 539, 214-222.
[Lietz 2012] Lietz, G.; Oxley, A.; Boesch-Saadatmandi, C.; Kobayashi, D. Importance of beta,beta-carotene 15,15-monooxygenase 1 (BCMO1) and beta,beta-carotene 9,10-dioxygenase 2 (BCDO2) in nutrition and health (2012), Mol. Nutr. Food Res., 56, 241-250.
[Smith 2016] Smith, J.W.; Ford, N.A.; Thomas-Ahner, J.M.; Moran, N.E.; Bolton, E.C.; Wallig, M.A.; Clinton, S.K.; Erdman, J.W. Mice lacking beta-carotene-15,15'-dioxygenase exhibit reduced serum testosterone, prostatic androgen receptor signaling, and prostatic cellular proliferation (2016), Am. J. Physiol. Regul. Integr. Comp. Physiol., 311, R1135-R1148 .
[Kim 2015] Kim, Y.K.; Zuccaro, M.V.; Costabile, B.K.; Rodas, R.; Quadro, L. Tissue- and sex-specific effects of beta-carotene 15,15' oxygenase (BCO1) on retinoid and lipid metabolism in adult and developing mice (2015), Arch. Biochem. Biophys., 572, 11-18 .
[Takitani 2016] Takitani, K.; Miyazaki, H.; Koh, M.; Kishi, K.; Inoue, A.; Tamai, H. Dehydroepiandrosterone alters retinol status and expression of the beta-carotene 15,15'-monooxygenase and lecithin retinol acyltransferase genes (2016), J. Nutr. Sci. Vitaminol., 62, 12-18 .
[Takahashi 2015] Takahashi, H.; Kutasy, B.; Pes, L.; Paradisi, F.; Puri, P. Decidual beta-carotene-15,15'-oxygenase-1 and 2 (BCMO1,2) expression is increased in nitrofen model of congenital diaphragmatic hernia (2015), Pediatr. Surg. Int., 31, 37-43 .
[Culligan 2014] Culligan, E.P.; Sleator, R.D.; Marchesi, J.R.; Hill, C. Metagenomic identification of a novel salt tolerance gene from the human gut microbiome which encodes a membrane protein with homology to a brp/blh-family beta-carotene 15,15'-monooxygenase (2014), PLoS ONE, 9, e103318 .
[Sun 2019] Sun, L.; Kwak, S.; Jin, Y.S. Vitamin A production by engineered Saccharomyces cerevisiae from xylose via two-phase in situ extraction (2019), ACS Synth. Biol., 8, 2131-2140 .
[Perez 2017] Perez, A.A.; Gajewski, J.P.; Ferlez, B.H.; Ludwig, M.; Baker, C.S.; Golbeck, J.H.; Bryant, D.A. Zn2+-inducible expression platform for Synechococcus sp. strain PCC 7002 based on the smtA promoter/operator and smtB repressor (2017), Appl. Environ. Microbiol., 83, e02491-16 .